A compound

Properties:
* Formula: C8H8O3
* Exact mass: 152.0473
* Mol weight: 152.15

Reactions:
* this compound + Oxygen <=> 4-Hydroxybenzoate + Formate (R01305, EC 1.13.11.41)
* 2,3-Bis(4-hydroxyphenyl)-1,2-propanediol <=> this compound + 4-Hydroxybenzoate (R06889, EC 1.13.-.-)

Pathways:
* Bisphenol degradation (map00363)
* Microbial metabolism in diverse environments (map01120)

Name of this compound: 4-Hydroxyphenacyl alcohol
KEGG compound C13635
Also called: 2,4'-Dihydroxyacetophenone

Cross-references:
* CAS: 5706-85-4
* PubChem: 586251
* ChEBI: 35164
* J-GLOBAL: J81.083E
